TRNA modification in Photobacterium profundum (strain SS9)

Class: tRNA modification

Member: tRNA-cytidine(32) 2-sulfurtransferase, gene ttcA (PBPRA1841), UniProt Q6LR31, EC 2.8.1.-
  cytidine(32) in tRNA + S-sulfanyl-L-cysteinyl-[cysteine desulfurase] + AH2 + ATP => 2-thiocytidine(32) in tRNA + L-cysteinyl-[cysteine desulfurase] + A + AMP + diphosphate + H(+) [RHEA:57048]
  Cofactors: Mg(2+), [4Fe-4S] cluster
  Location: Cytoplasm
  Function: Catalyzes the ATP-dependent 2-thiolation of cytidine in position 32 of tRNA, to form 2-thiocytidine (s(2)C32). The sulfur atoms are provided by the cysteine/cysteine desulfurase (IscS) system.
  Evidence for the pathway: by sequence model
